MNXR148076: 6-phospho-beta-galactosidase

Reaction: alpha-D-galactose 6-phosphate + beta-D-glucose = lactose 6-phosphate + 2 H(+) + H2O
Mass and charge balanced.
Compounds:
- alpha-D-galactose 6-phosphate (MNXM1103987; chebi:47944), C6H13O9P, charge 0, SMILES O=P(O)(O)OC[C@H]1O[C@H](O)[C@H](O)[C@@H](O)[C@H]1O
- beta-D-glucose (MNXM1364060; chebi:15903), C6H12O6, charge 0, SMILES OC[C@H]1O[C@@H](O)[C@H](O)[C@@H](O)[C@@H]1O
- lactose 6-phosphate (MNXM1106813; chebi:79080), C12H21O14P, charge -2, SMILES O=P([O-])([O-])OC[C@H]1O[C@@H](O[C@H]2[C@H](O)[C@@H](O)C(O)O[C@@H]2CO)[C@H](O)[C@@H](O)[C@H]1O
- H(+) (MNXM1; mnx:PROTON), H, charge 1, SMILES [H+]
- H2O (WATER; mnx:WATER), H2O, charge 0, SMILES [H]O[H]
EC numbers: 3.2.1.85 (6-phospho-beta-galactosidase)

The same reaction in each source database:
- BiGG 6PGALSZ_1 (6-phospho-beta-galactosidase): D-Galactose 6-phosphate + Beta-D-Glucose = H2O H2O + Lactose-6-phosphate
- KEGG R03256 (lactose 6-phosphate 6-phosphogalactohydrolase): Lactose 6'-phosphate + H2O <=> beta-D-Glucose + D-Galactose 6-phosphate
- KEGG R06110: Lactose 6'-phosphate + H2O <=> beta-D-Glucose + D-Galactose 6-phosphate
- Rhea 42404: lactose 6-phosphate + H2O = D-galactose 6-phosphate + beta-D-glucose
- ModelSEED rxn02332 (Lactose 6-phosphate 6-phosphogalactohydrolase; 6-phospho-lactosidase; R03256): H2O + Lactose-6-phosphate = beta-D-Glucose + 6-Phospho-D-galactose
